4-hydroxybenzoate 1-hydroxylase
Rhea reaction RHEA:16389

Enzyme classification: EC 1.14.13.64, 4-hydroxybenzoate 1-hydroxylase
Equation: 4-hydroxybenzoate + NADH + O2 + 2 H(+) = hydroquinone + CO2 + NAD(+) + H2O
Left side:
- 4-hydroxybenzoate: CHEBI:17879; formula C7H5O3, charge -1; SMILES O=C([O-])c1ccc(O)cc1
- NADH [NADH(2−)]: CHEBI:57945; formula C21H27N7O14P2, charge -2; SMILES NC(=O)C1=CN([C@@H]2O[C@H](COP(=O)([O-])OP(=O)([O-])OC[C@H]3O[C@@H](n4cnc5c(N)ncnc54)[C@H](O)[C@@H]3O)[C@@H](O)[C@H]2O)C=CC1
- O2 [dioxygen]: CHEBI:15379; formula O2, charge 0; SMILES O=O
- 2 x H(+) [hydron]: CHEBI:15378; formula H, charge 1; SMILES [H+]
Right side:
- hydroquinone: CHEBI:17594; formula C6H6O2, charge 0; SMILES Oc1ccc(O)cc1
- CO2 [carbon dioxide]: CHEBI:16526; formula CO2, charge 0; SMILES O=C=O
- NAD(+) [NAD(1−)]: CHEBI:57540; formula C21H26N7O14P2, charge -1; SMILES NC(=O)c1ccc[n+]([C@@H]2O[C@H](COP(=O)([O-])OP(=O)([O-])OC[C@H]3O[C@@H](n4cnc5c(N)ncnc54)[C@H](O)[C@@H]3O)[C@@H](O)[C@H]2O)c1
- H2O [water]: CHEBI:15377; formula H2O, charge 0; SMILES O
Reaction SMILES (left to right): O=C([O-])C1=CC=C(O)C=C1.NC(=O)C1=CN([C@@H]2O[C@H](COP(=O)([O-])OP(=O)([O-])OC[C@H]3O[C@@H](N4C=NC5=C4N=CN=C5N)[C@H](O)[C@@H]3O)[C@@H](O)[C@H]2O)C=CC1.O=O.[H+].[H+]>>OC1=CC=C(O)C=C1.O=C=O.NC(=O)C1=CC=C[N+]([C@@H]2O[C@H](COP(=O)([O-])OP(=O)([O-])OC[C@H]3O[C@@H](N4C=NC5=C4N=CN=C5N)[C@H](O)[C@@H]3O)[C@@H](O)[C@H]2O)=C1.[H]O[H]
Status: approved, chemically balanced.
Cross-references: MetaCyc 1.14.13.64-RXN; KEGG R01297

Literature: PMID:7926672
